Curated chemical-gene interactions, Comparative Toxicogenomics Database (part 1 of 2)
Organism: Mus musculus

The compound results in decreased expression of mRNA:
- Lpl (PMID 11741158)

The compound results in increased expression of mRNA:
- Me1 (PMID 11741158)

Interactions in context:
- [Zidovudine co-treated with the compound] results in increased expression of ACADSB mRNA (PMID 18313992)
- [Zidovudine co-treated with the compound] results in decreased expression of ACSL6 mRNA (PMID 18313992)
- [Zidovudine co-treated with the compound co-treated with Saquinavir] results in decreased expression of ADIPOQ mRNA (PMID 16931933)
- [Zidovudine co-treated with the compound co-treated with Indinavir] results in increased expression of AEBP1 mRNA (PMID 16931933)
- [Zidovudine co-treated with the compound co-treated with Saquinavir] results in increased expression of AEBP1 mRNA (PMID 16931933)
- [Zidovudine co-treated with the compound] results in increased expression of AEBP1 mRNA (PMID 16931933)
- [Zidovudine co-treated with the compound co-treated with Indinavir] results in increased expression of ALOX5AP mRNA (PMID 16931933)
- [Zidovudine co-treated with the compound co-treated with Saquinavir] results in increased expression of ALOX5AP mRNA (PMID 16931933)
- [Zidovudine co-treated with the compound] results in increased expression of ALOX5AP mRNA (PMID 16931933)
- [Zidovudine co-treated with the compound] results in increased expression of AQP9 mRNA (PMID 18313992)
- [Zidovudine co-treated with the compound co-treated with Indinavir] results in increased expression of ARPP21 mRNA (PMID 16931933)
- [Zidovudine co-treated with the compound co-treated with Saquinavir] results in increased expression of ARPP21 mRNA (PMID 16931933)
- [Zidovudine co-treated with the compound] results in increased expression of ARPP21 mRNA (PMID 16931933)
- [Zidovudine co-treated with the compound co-treated with Indinavir] results in increased expression of ASIC2 mRNA (PMID 16931933)
- [Zidovudine co-treated with the compound co-treated with Saquinavir] results in increased expression of ASIC2 mRNA (PMID 16931933)
- [Zidovudine co-treated with the compound co-treated with Indinavir] results in decreased expression of ATP2A2 mRNA (PMID 11706060)
- [Zidovudine co-treated with the compound] results in increased expression of ATP5F1C mRNA (PMID 18313992)
- [Zidovudine co-treated with the compound] results in decreased expression of ATP5MC3 mRNA (PMID 18313992)
- [Zidovudine co-treated with the compound] results in increased expression of ATP5MF mRNA (PMID 18313992)
- [Zidovudine co-treated with the compound] results in increased expression of ATP5PD mRNA (PMID 18313992)
- [Zidovudine co-treated with the compound] results in increased expression of ATP5PF mRNA (PMID 18313992)
- [Zidovudine co-treated with the compound] results in decreased expression of ATP5PO mRNA (PMID 18313992)
- [Zidovudine co-treated with the compound] results in decreased expression of BCL2 mRNA (PMID 18313992)
- [Zidovudine co-treated with the compound co-treated with Indinavir] results in increased expression of C1R mRNA (PMID 16931933)
- [Zidovudine co-treated with the compound co-treated with Saquinavir] results in increased expression of C1R mRNA (PMID 16931933)
- [Zidovudine co-treated with the compound co-treated with Indinavir] results in increased expression of C3AR1 mRNA (PMID 16931933)
- [Zidovudine co-treated with the compound co-treated with Saquinavir] results in increased expression of C3AR1 mRNA (PMID 16931933)
- [Zidovudine co-treated with the compound] results in increased expression of C3AR1 mRNA (PMID 16931933)
- [Zidovudine co-treated with the compound co-treated with Indinavir] results in decreased expression of CD36 mRNA (PMID 16931933)
- [Zidovudine co-treated with the compound co-treated with Saquinavir] results in decreased expression of CD36 mRNA (PMID 16931933)
- [Zidovudine co-treated with the compound co-treated with Saquinavir] results in decreased expression of CFD mRNA (PMID 16931933)
- [Zidovudine co-treated with the compound co-treated with Indinavir] results in decreased expression of CIDEC mRNA (PMID 16931933)
- [Zidovudine co-treated with the compound co-treated with Saquinavir] results in decreased expression of CIDEC mRNA (PMID 16931933)
- [Zidovudine co-treated with the compound co-treated with Indinavir] results in decreased expression of CLCN3 mRNA (PMID 16931933)
- [Zidovudine co-treated with the compound co-treated with Saquinavir] results in decreased expression of CLCN3 mRNA (PMID 16931933)
- [Zidovudine co-treated with the compound] results in decreased expression of CLCN3 mRNA (PMID 16931933)
- [Zidovudine co-treated with the compound] results in increased expression of CLEC2I mRNA (PMID 16931933)
- [Zidovudine co-treated with the compound] results in decreased expression of COX1 mRNA (PMID 17526437, 18313992)
- [Zidovudine co-treated with the compound] results in decreased expression of COX2 mRNA (PMID 18313992)
- [Zidovudine co-treated with the compound] results in increased expression of COX3 mRNA (PMID 17526437, 18313992)
- [Zidovudine co-treated with the compound] results in decreased expression of COX5A mRNA (PMID 18313992)
- [Zidovudine co-treated with the compound] results in increased expression of COX5B mRNA (PMID 18313992)
- [Zidovudine co-treated with the compound] results in increased expression of COX6A1 mRNA (PMID 18313992)
- [Zidovudine co-treated with the compound] results in increased expression of COX6C mRNA (PMID 18313992)
- [Zidovudine co-treated with the compound] results in increased expression of COX7C mRNA (PMID 18313992)
- [Zidovudine co-treated with the compound] results in increased expression of CPT1A mRNA (PMID 18313992)
- [Zidovudine co-treated with the compound] results in increased expression of CRAT mRNA (PMID 18313992)
- [Zidovudine co-treated with the compound] results in decreased expression of CUL7 mRNA (PMID 18313992)
- [Zidovudine co-treated with the compound] results in increased expression of CYB5A mRNA (PMID 18313992)
- [Zidovudine co-treated with the compound] results in decreased expression of CYP11A1 mRNA (PMID 18313992)
- [Zidovudine co-treated with the compound co-treated with Indinavir] results in increased expression of D0KIST5 mRNA (PMID 16931933)
- [Zidovudine co-treated with the compound co-treated with Saquinavir] results in increased expression of D0KIST5 mRNA (PMID 16931933)
- [Zidovudine co-treated with the compound] results in increased expression of D0KIST5 mRNA (PMID 16931933)
- [Zidovudine co-treated with the compound co-treated with Indinavir] results in increased expression of DCN mRNA (PMID 16931933)
- [Zidovudine co-treated with the compound co-treated with Saquinavir] results in increased expression of DCN mRNA (PMID 16931933)
- [Zidovudine co-treated with the compound] results in increased expression of DIABLO mRNA (PMID 18313992)
- [Zidovudine co-treated with the compound] results in increased expression of DLST mRNA (PMID 18313992)
- [Zidovudine co-treated with the compound] results in decreased expression of DNAJA3 mRNA (PMID 18313992)
- [Zidovudine co-treated with the compound co-treated with Indinavir] results in increased expression of DUSP3 mRNA (PMID 16931933)
- [Zidovudine co-treated with the compound co-treated with Saquinavir] results in increased expression of DUSP3 mRNA (PMID 16931933)
- [Zidovudine co-treated with the compound] results in increased expression of DUSP3 mRNA (PMID 16931933)
- [Zidovudine co-treated with the compound] results in increased expression of ECHS1 mRNA (PMID 18313992)
- [Zidovudine co-treated with the compound] results in decreased expression of ECI1 mRNA (PMID 18313992)
- [Zidovudine co-treated with the compound co-treated with Indinavir] results in decreased expression of ELOVL3 mRNA (PMID 16931933)
- [Zidovudine co-treated with the compound co-treated with Saquinavir] results in decreased expression of ELOVL3 mRNA (PMID 16931933)
- [Zidovudine co-treated with the compound] results in decreased expression of ELOVL3 mRNA (PMID 16931933)
- [Zidovudine co-treated with the compound co-treated with Indinavir] results in decreased expression of ESR2 mRNA (PMID 16931933)
- [Zidovudine co-treated with the compound co-treated with Saquinavir] results in decreased expression of ESR2 mRNA (PMID 16931933)
- [Zidovudine co-treated with the compound co-treated with Indinavir] results in increased expression of ETV6 mRNA (PMID 16931933)
- [Zidovudine co-treated with the compound co-treated with Saquinavir] results in increased expression of ETV6 mRNA (PMID 16931933)
- [Zidovudine co-treated with the compound] results in increased expression of ETV6 mRNA (PMID 16931933)
- [Zidovudine co-treated with the compound co-treated with Indinavir] results in increased expression of FADS2 mRNA (PMID 16931933)
- [Zidovudine co-treated with the compound co-treated with Saquinavir] results in increased expression of FADS2 mRNA (PMID 16931933)
- [Zidovudine co-treated with the compound co-treated with Indinavir] results in decreased expression of FAIM mRNA (PMID 16931933)
- [Zidovudine co-treated with the compound co-treated with Saquinavir] results in decreased expression of FAIM mRNA (PMID 16931933)
- [Zidovudine co-treated with the compound] results in decreased expression of FAIM mRNA (PMID 16931933)
- [Stavudine co-treated with the compound co-treated with Indinavir] results in increased expression of FASN mRNA (PMID 11741158)
- [Stavudine co-treated with the compound] results in increased expression of FASN mRNA (PMID 11741158)
- [Zidovudine co-treated with the compound co-treated with Indinavir] results in increased expression of FASN mRNA (PMID 11741158)
- [Zidovudine co-treated with the compound] results in increased expression of FASN mRNA (PMID 11741158)
- [Zidovudine co-treated with the compound] results in increased expression of FDXR mRNA (PMID 18313992)
- [Zidovudine co-treated with the compound] results in increased expression of FH1 mRNA (PMID 18313992)
- [Zidovudine co-treated with the compound co-treated with Indinavir] results in decreased expression of G0S2 mRNA (PMID 16931933)
- [Zidovudine co-treated with the compound co-treated with Saquinavir] results in decreased expression of G0S2 mRNA (PMID 16931933)
- [Zidovudine co-treated with the compound] results in increased expression of G6PC1 mRNA (PMID 16931933)
- [Zidovudine co-treated with the compound co-treated with Indinavir] results in decreased expression of GANC mRNA (PMID 16931933)
- [Zidovudine co-treated with the compound co-treated with Saquinavir] results in decreased expression of GANC mRNA (PMID 16931933)
- [Zidovudine co-treated with the compound] results in decreased expression of GANC mRNA (PMID 16931933)
- [Zidovudine co-treated with the compound] results in decreased expression of GRHL2 mRNA (PMID 16931933)
- [Zidovudine co-treated with the compound co-treated with Indinavir] results in increased expression of GUCY1B1 mRNA (PMID 16931933)
- [Zidovudine co-treated with the compound co-treated with Saquinavir] results in increased expression of GUCY1B1 mRNA (PMID 16931933)
- [Zidovudine co-treated with the compound] results in increased expression of GUCY1B1 mRNA (PMID 16931933)
- [Zidovudine co-treated with the compound co-treated with Indinavir] results in decreased expression of H4C9 mRNA (PMID 16931933)
- [Zidovudine co-treated with the compound co-treated with Saquinavir] results in decreased expression of H4C9 mRNA (PMID 16931933)
- [Zidovudine co-treated with the compound co-treated with Indinavir] results in decreased expression of HADH mRNA (PMID 16931933)
- [Zidovudine co-treated with the compound co-treated with Saquinavir] results in decreased expression of HADH mRNA (PMID 16931933)
- [Zidovudine co-treated with the compound] results in decreased expression of HADH mRNA (PMID 16931933)
- [Zidovudine co-treated with the compound] results in increased expression of HADHA mRNA (PMID 18313992)
- [Zidovudine co-treated with the compound co-treated with Indinavir] results in increased expression of HCN1 mRNA (PMID 16931933)
- [Zidovudine co-treated with the compound co-treated with Saquinavir] results in increased expression of HCN1 mRNA (PMID 16931933)
- [Zidovudine co-treated with the compound] results in increased expression of HCN1 mRNA (PMID 16931933)
- [Zidovudine co-treated with the compound] results in decreased expression of HMGCS2 mRNA (PMID 18313992)
- [Zidovudine co-treated with the compound] results in increased expression of HRK mRNA (PMID 16931933)
- [Zidovudine co-treated with the compound] results in decreased expression of HSD3B2 mRNA (PMID 18313992)
- [Zidovudine co-treated with the compound] results in decreased expression of HSD3B3 mRNA (PMID 18313992)
- [Zidovudine co-treated with the compound] results in decreased expression of HSD3B5 mRNA (PMID 18313992)
- [Zidovudine co-treated with the compound] results in increased expression of IDH2 mRNA (PMID 18313992)
- [Zidovudine co-treated with the compound] results in increased expression of IDH3A mRNA (PMID 18313992)
- [Zidovudine co-treated with the compound] results in decreased expression of IDH3G mRNA (PMID 18313992)
- [Zidovudine co-treated with the compound co-treated with Indinavir] results in increased expression of IKZF4 mRNA (PMID 16931933)
- [Zidovudine co-treated with the compound co-treated with Saquinavir] results in increased expression of IKZF4 mRNA (PMID 16931933)
- [Zidovudine co-treated with the compound] results in increased expression of IKZF4 mRNA (PMID 16931933)
- [Zidovudine co-treated with the compound] results in increased expression of INPP5E mRNA (PMID 18313992)
- [Zidovudine co-treated with the compound] results in decreased expression of KIFC2 mRNA (PMID 16931933)
- [Zidovudine co-treated with the compound co-treated with Indinavir] results in increased expression of KLHL28 mRNA (PMID 16931933)
- [Zidovudine co-treated with the compound co-treated with Saquinavir] results in increased expression of KLHL28 mRNA (PMID 16931933)
- [Zidovudine co-treated with the compound] results in increased expression of KLHL28 mRNA (PMID 16931933)
- [Zidovudine co-treated with the compound co-treated with Indinavir] results in increased expression of LAMC2 mRNA (PMID 16931933)
- [Zidovudine co-treated with the compound co-treated with Saquinavir] results in increased expression of LAMC2 mRNA (PMID 16931933)
- [Zidovudine co-treated with the compound co-treated with Saquinavir] results in decreased expression of LEF1 mRNA (PMID 16931933)
- [Zidovudine co-treated with the compound co-treated with Indinavir] results in decreased expression of LEP mRNA (PMID 16931933)
- [Zidovudine co-treated with the compound co-treated with Saquinavir] results in decreased expression of LEP mRNA (PMID 16931933)
- [Stavudine co-treated with the compound] affects the expression of LPL mRNA (PMID 11741158)
- [Stavudine co-treated with the compound co-treated with Indinavir] affects the expression of LPL mRNA (PMID 11741158)
- [Stavudine co-treated with the compound co-treated with Nelfinavir] results in decreased expression of LPL mRNA (PMID 11741158)
- [Zidovudine co-treated with the compound co-treated with Indinavir] results in decreased expression of LPL mRNA (PMID 11741158)
- [Zidovudine co-treated with the compound] results in decreased expression of LPL mRNA (PMID 11741158)
- [Zidovudine co-treated with the compound co-treated with Indinavir] results in increased expression of LY6F mRNA (PMID 16931933)
- [Zidovudine co-treated with the compound co-treated with Saquinavir] results in increased expression of LY6F mRNA (PMID 16931933)
- [Zidovudine co-treated with the compound co-treated with Indinavir] results in increased expression of LY6I mRNA (PMID 16931933)

Compound: Lamivudine (MeSH D019259)
